amicoumacin A 2-phosphate (cpd38593) in ModelSEED biochemistry

formula C20H29N3O10P, charge -1; SMILES CC(C)C[C@H](NC(=O)[C@@H](OP(=O)([O-])[O-])[C@@H](O)[C@@H]([NH3+])CC(N)=O)[C@@H]1Cc2cccc(O)c2C(=O)O1; InChIKey HOJHDNFGPGIISV-YKRRISCLSA-M

MetaCyc CPD-22565; ChEBI 144859

Formed in:
- ATP + amicoumacin A <=> ADP + H+ + amicoumacin A 2-phosphate (rxn55087)
Consumed in:
- H2O + amicoumacin A 2-phosphate => Phosphate + amicoumacin A (rxn48995)